MNXR175658: PRDABST-RXN.c

Reaction: NADH + D-proline + H(+) = 5-aminopentanoate + NAD(+)
Mass and charge balanced.
EC numbers: 1.21.4.1 (D-proline reductase)

The same reaction in each source database:
- ModelSEED rxn20606 (PRDABST-RXN.c): NADH + H+ + D-Proline = NAD + 5-Aminopentanoate
- VMH PRO_DR: h + Nicotinamide adenine dinucleotide - reduced + D-proline => Nicotinamide adenine dinucleotide + 5-Aminopentanoate
